# Transforming growth factor beta activator LRRC32 (gene LRRC32, UniProt Q14392, HMDBP14558); also called Garpin, Glycoprotein A repetitions predominant, Leucine-rich repeat-containing protein 32, GARP

Organism: Homo sapiens
Specific function: Key regulator of transforming growth factor beta (TGFB1, TGFB2 and TGFB3) that controls TGF-beta activation by maintaining it in a latent state during storage in extracellular space (PubMed:19750484, PubMed:19651619, PubMed:22278742). Associates specifically via disulfide bonds with the Latency-associated peptide (LAP), which is the regulatory chain of TGF-beta, and regulates integrin-dependent activation of TGF-beta (PubMed:22278742). Able to outcompete LTBP1 for binding to LAP regulatory chain of TGF-beta (PubMed:22278742). Controls activation of TGF-beta-1 (TGFB1) on the surface of activated regulatory T-cells (Tregs) (PubMed:19750484, PubMed:19651619). Required for epithelial fusion during palate development by regulating activation of TGF-beta-3 (TGFB3) (By similarity).
Domains: LRRNT (PF01462), LRR_8 (PF13855)

## Associated metabolites
TGF-beta

## Gene Ontology
Biological process: negative regulation of activated T cell proliferation; transforming growth factor beta receptor signaling pathway; negative regulation of cytokine production; positive regulation of gene expression; regulation of transforming growth factor beta activation; secondary palate development; regulation of transforming growth factor beta3 activation
Cellular component: nucleoplasm; extracellular space; integral to plasma membrane; cell surface; extracellular matrix
Molecular function: transforming growth factor beta binding

## References
PMID 19159218, PMID 15489334, PMID 19651619, PMID 8180135, PMID 18628982, PMID 19750484, PMID 21615933, PMID 22278742